RHEA:40291: tetradecanedioate + ATP + CoA = tetradecanedioyl-CoA + AMP + diphosphate

Left side:
- tetradecanedioate [tetradecanedioate(2−)]: CHEBI:76281; formula C14H24O4, charge -2; SMILES O=C([O-])CCCCCCCCCCCCC(=O)[O-]
- ATP [ATP(4−)]: CHEBI:30616; formula C10H12N5O13P3, charge -4; SMILES Nc1ncnc2c1ncn2[C@@H]1O[C@H](COP(=O)([O-])OP(=O)([O-])OP(=O)([O-])[O-])[C@@H](O)[C@H]1O
- CoA [coenzyme A(4−)]: CHEBI:57287; formula C21H32N7O16P3S, charge -4; SMILES CC(C)(COP(=O)([O-])OP(=O)([O-])OC[C@H]1O[C@@H](n2cnc3c(N)ncnc32)[C@H](O)[C@@H]1OP(=O)([O-])[O-])[C@@H](O)C(=O)NCCC(=O)NCCS
Right side:
- tetradecanedioyl-CoA [tetradecanedioyl-CoA(5−)]: CHEBI:77084; formula C35H55N7O19P3S, charge -5; SMILES CC(C)(COP(=O)([O-])OP(=O)([O-])OC[C@H]1O[C@@H](n2cnc3c(N)ncnc32)[C@H](O)[C@@H]1OP(=O)([O-])[O-])[C@@H](O)C(=O)NCCC(=O)NCCSC(=O)CCCCCCCCCCCCC(=O)[O-]
- AMP [adenosine 5'-monophosphate(2−)]: CHEBI:456215; formula C10H12N5O7P, charge -2; SMILES Nc1ncnc2c1ncn2[C@@H]1O[C@H](COP(=O)([O-])[O-])[C@@H](O)[C@H]1O
- diphosphate [diphosphate(3−)]: CHEBI:33019; formula HO7P2, charge -3; SMILES O=P([O-])([O-])OP(=O)([O-])O
Reaction SMILES (left to right): O=C([O-])CCCCCCCCCCCCC(=O)[O-].NC1=NC=NC2=C1N=CN2[C@@H]1O[C@H](COP(=O)([O-])OP(=O)([O-])OP(=O)([O-])[O-])[C@@H](O)[C@H]1O.CC(C)(COP(=O)([O-])OP(=O)([O-])OC[C@H]1O[C@@H](N2C=NC3=C2N=CN=C3N)[C@H](O)[C@@H]1OP(=O)([O-])[O-])[C@@H](O)C(=O)NCCC(=O)NCCS>>CC(C)(COP(=O)([O-])OP(=O)([O-])OC[C@H]1O[C@@H](N2C=NC3=C2N=CN=C3N)[C@H](O)[C@@H]1OP(=O)([O-])[O-])[C@@H](O)C(=O)NCCC(=O)NCCSC(=O)CCCCCCCCCCCCC(=O)[O-].NC1=NC=NC2=C1N=CN2[C@@H]1O[C@H](COP(=O)([O-])[O-])[C@@H](O)[C@H]1O.O=P([O-])([O-])OP(=O)([O-])O
Status: approved, chemically balanced.
Gene Ontology function: GO:0047851 dicarboxylate-CoA ligase activity
Specific form of: a dicarboxylate + ATP + CoA = omega-dicarboxyl-CoA + AMP + diphosphate (RHEA:14289)

Literature: PMID:4062873
